EC 3.4.14.5: dipeptidyl-peptidase IV (BRENDA) (part 6 of 33)
Reaction: release of an N-terminal dipeptide, Xaa-Yaa-/-Zaa-, from a polypeptide, preferentially when Yaa is Pro, provided Zaa is neither Pro nor hydroxyproline
Inhibitors (-) in Homo sapiens: (2S)-N-allyl-2-amino-N-(cyanomethyl)-3,3-dimethylbutanamide [Magnin 2006]; (2R)-4-(3-methyl-5,6-dihydro[1,2,4]triazolo[4,3-a]pyrazin-7(8H)-yl)-4-oxo-1-(2,4,5-trifluorophenyl)butan-2-amine [Tsai 2006]; (2S)-1-[(4S)-4-(1,3-dihydro-2H-isoindol-2-ylcarbonyl)-5,5-dimethyl-L-prolyl]pyrrolidine-2-carbonitrile [Tsai 2006]; (2S)-1-[N-[3-(1,3-dihydro-2H-isoindol-2-yl)-1,1-dimethyl-3-oxopropyl]glycyl]pyrrolidine-2-carbonitrile [Tsai 2006]; (2S)-1-[[(2S,4S)-4-(1,3-dihydro-2H-isoindol-2-ylcarbonyl)pyrrolidin-2-yl]carbonyl]pyrrolidine-2-carbonitrile [Tsai 2006, Pei 2008]; (2S)-1-[[(3-hydroxy-1-adamantyl)amino]acetyl]pyrrolidine-2-carbonitrile [Tsai 2006]; (3S,5S)-N-(2-phenylethyl)-5-(pyrrolidin-1-ylcarbonyl)pyrrolidine-3-carboxamide [Tsai 2006]; (3S,5S)-N-benzyl-5-(pyrrolidin-1-ylcarbonyl)pyrrolidine-3-carboxamide [Tsai 2006]; (3S,5S)-N-phenyl-5-(pyrrolidin-1-ylcarbonyl)pyrrolidine-3-carboxamide [Tsai 2006]; 2-([(3S,5S)-5-[(3,3-difluoropyrrolidin-1-yl)carbonyl]pyrrolidin-3-yl]carbonyl)isoindoline [Tsai 2006]; 2-[[(3S,5S)-5-(1,3-thiazolidin-3-ylcarbonyl)pyrrolidin-3-yl]carbonyl]isoindoline [Tsai 2006]; 2-[[(3S,5S)-5-(pyrrolidin-1-ylcarbonyl)pyrrolidin-3-yl]carbonyl]-5-(trifluoromethyl)isoindoline [Tsai 2006]; 2-[[(3S,5S)-5-(pyrrolidin-1-ylcarbonyl)pyrrolidin-3-yl]carbonyl]isoindoline [Tsai 2006]; 2-[[(3S,5S)-5-[[(3R)-3-fluoropyrrolidin-1-yl]carbonyl]pyrrolidin-3-yl]carbonyl]isoindoline [Tsai 2006]; 2-[[(3S,5S)-5-[[(3S)-3-fluoropyrrolidin-1-yl]carbonyl]pyrrolidin-3-yl]carbonyl]isoindoline [Tsai 2006]; 5,6-dichloro-2-[[(3S,5S)-5-(pyrrolidin-1-ylcarbonyl)pyrrolidin-3-yl]carbonyl]isoindoline [Tsai 2006]; 5-chloro-2-[[(3S,5S)-5-(pyrrolidin-1-ylcarbonyl)pyrrolidin-3-yl]carbonyl]isoindoline [Tsai 2006]; 5-fluoro-2-[[(3S,5S)-5-(pyrrolidin-1-ylcarbonyl)pyrrolidin-3-yl]carbonyl]isoindoline [Tsai 2006]; 5-methyl-2-[[(3S,5S)-5-(pyrrolidin-1-ylcarbonyl)pyrrolidin-3-yl]carbonyl]isoindoline [Tsai 2006]; 1-(3-benzyl-4-oxido-3H-imidazo[4,5-b]pyridin-2-yl)piperidin-3-aminium [Kurukulasuriya 2006]; 1-[1-(2-chlorobenzyl)-5-methyl-4,6-dioxo-1,4,5,6-tetrahydropyrrolo[3,4-d]imidazol-2-yl]piperidin-3-aminium [Kurukulasuriya 2006]; 1-[1-(2-cyanobenzyl)-4,5-bis(methylcarbamoyl)-1H-imidazol-2-yl]piperidin-3-aminium [Kurukulasuriya 2006]; 1-[1-(2-cyanobenzyl)-5-methyl-4,6-dioxo-1,4,5,6-tetrahydropyrrolo[3,4-d]imidazol-2-yl]piperidin-3-aminium (potent and selective DPPIV inhibitor, but it showed a significant loss of activity in the presence of plasma) [Kurukulasuriya 2006]
Inhibitors (-) in Homo sapiens: 1-[1-(2-cyanobenzyl)-5-methyl-4-oxo-4,5-dihydro-1H-imidazo[4,5-d]pyridazin-2-yl]piperidin-3-aminium [Kurukulasuriya 2006]; 1-[1-(2-cyanobenzyl)-6-methyl-7-oxo-3a,6,7,7a-tetrahydro-1H-imidazo[4,5-d]pyridazin-2-yl]piperidin-3-aminium [Kurukulasuriya 2006]; 1-[1-(3-cyanobenzyl)-6-methyl-7-oxo-6,7-dihydro-1H-imidazo[4,5-d]pyridazin-2-yl]piperidin-3-aminium [Kurukulasuriya 2006]; 1-[1-[3-(cyanomethyl)benzyl]-6-methyl-7-oxo-6,7-dihydro-1H-imidazo[4,5-d]pyridazin-2-yl]piperidin-3-aminium [Kurukulasuriya 2006]; 1-[4,9-dioxo-1-[2-(trifluoromethyl)benzyl]-4,9-dihydro-1H-naphtho[2,3-d]imidazol-2-yl]piperidin-3-aminium [Kurukulasuriya 2006]; 1-[5-benzyl-1-(3-cyanobenzyl)-4,6-dioxo-1,4,5,6-tetrahydropyrrolo[3,4-d]imidazol-2-yl]piperidin-3-aminium [Kurukulasuriya 2006]; 1-[5-methyl-4,6-dioxo-1-[2-(trifluoromethoxy)benzyl]-1,4,5,6-tetrahydropyrrolo[3,4-d]imidazol-2-yl]piperidin-3-aminium [Kurukulasuriya 2006]; 1-[5-methyl-4,6-dioxo-1-[2-(trifluoromethyl)benzyl]-1,4,5,6-tetrahydropyrrolo[3,4-d]imidazol-2-yl]piperidin-3-aminium [Kurukulasuriya 2006]; 1-[7-(2-cyanobenzyl)-1,3-dimethyl-2,6-dioxo-2,3,4,5,6,7-hexahydro-1H-purin-8-yl]piperidin-3-aminium [Kurukulasuriya 2006]; 1-[7-fluoro-6-methoxy-1-[2-(trifluoromethyl)benzyl]-1H-benzimidazol-2-yl]piperidin-3-aminium [Kurukulasuriya 2006]; N-[2-[(2R)-2-(dihydroxyboranyl)pyrrolidin-1-yl]-2-oxoethyl]-N-methyl-5-oxoprolinamide [Tran 2007]; [(2R)-1-(4-oxo-4-phenylbutanoyl)pyrrolidin-2-yl]boronic acid [Tran 2007]; [(2R)-1-(N-acetyl-N-methylglycyl)pyrrolidin-2-yl]boronic acid [Tran 2007]; [(2R)-1-(N-acetylglycyl)pyrrolidin-2-yl]boronic acid [Tran 2007]; [(2R)-1-[(1-oxo-1,3-dihydro-2H-isoindol-2-yl)acetyl]pyrrolidin-2-yl]boronic acid [Tran 2007]; [(2R)-1-[(2-oxopyridin-1(2H)-yl)acetyl]pyrrolidin-2-yl]boronic acid [Tran 2007]; [(2R)-1-[N-(2,2-dimethylpropanoyl)glycyl]pyrrolidin-2-yl]boronic acid [Tran 2007]; [(2R)-1-[N-(2-methylpropanoyl)glycyl]pyrrolidin-2-yl]boronic acid [Tran 2007]; [(2R)-1-[N-(cyclohexylcarbonyl)glycyl]pyrrolidin-2-yl]boronic acid [Tran 2007]; [(2R)-1-[N-(cyclopentylcarbonyl)glycyl]pyrrolidin-2-yl]boronic acid [Tran 2007]; [(2R)-1-[N-(methylsulfonyl)glycyl]pyrrolidin-2-yl]boronic acid [Tran 2007]; [(2R)-1-[N-(phenylcarbonyl)glycyl]pyrrolidin-2-yl]boronic acid [Tran 2007]; [(2R)-1-[N-methyl-N-(2-methylpropanoyl)glycyl]pyrrolidin-2-yl]boronic acid [Tran 2007]; [(2R)-1-[N-methyl-N-(phenylcarbonyl)glycyl]pyrrolidin-2-yl]boronic acid [Tran 2007]; [(2R)-1-[N-[(2,5-dichlorophenyl)carbonyl]glycyl]pyrrolidin-2-yl]boronic acid [Tran 2007]
Inhibitors (-) in Homo sapiens: 4-[(1-[[2-oxo-2-(3-thienyl)ethyl]amino]cyclopentyl)methoxy]benzamide [Sheehan 2007]; 4-[(3R)-3-[(2-oxo-2-phenylethyl)amino]butyl]benzamide [Sheehan 2007]; 4-[(3R)-3-[[2-(2-fluorophenyl)-2-oxoethyl]amino]butyl]benzamide [Sheehan 2007]; 4-[(3R)-3-[[2-(3,4-difluorophenyl)-2-oxoethyl]amino]butyl]benzamide [Sheehan 2007]; 4-[(3R)-3-[[2-(4-chlorophenyl)-2-oxoethyl]amino]butyl]benzamide [Sheehan 2007]; 4-[(3R)-3-[[2-(4-fluorophenyl)-2-oxoethyl]amino]butyl]benzamide [Sheehan 2007, Pei 2008]; 4-[(3R)-3-[[2-oxo-2-(3-thienyl)ethyl]amino]butyl]benzamide [Sheehan 2007]; 4-[[(2R)-2-[[2-oxo-2-(3-thienyl)ethyl]amino]propyl]oxy]benzamide [Sheehan 2007]; (3R)-4-[(3R)-3-amino-4-(2,4,5-trifluorophenyl)butanoyl]-1,3-dimethyl-1,4-diazepan-2-one [Liang 2007]; (3R)-4-[(3R)-3-amino-4-(2,4,5-trifluorophenyl)butanoyl]-1-(2-hydroxyethyl)-3-methyl-1,4-diazepan-2-one [Liang 2007]; (3R)-4-[(3R)-3-amino-4-(2,4,5-trifluorophenyl)butanoyl]-1-cyclopropyl-3-methyl-1,4-diazepan-2-one [Liang 2007, Pei 2008]; (3R)-4-[(3R)-3-amino-4-(2,4,5-trifluorophenyl)butanoyl]-1-tert-butyl-3-methyl-1,4-diazepan-2-one [Liang 2007]; (3R)-4-[(3R)-3-amino-4-(2,4,5-trifluorophenyl)butanoyl]-1-[2-(benzyloxy)ethyl]-3-methyl-1,4-diazepan-2-one [Liang 2007]; (3R)-4-[(3R)-3-amino-4-(2,4,5-trifluorophenyl)butanoyl]-3-methyl-1,4-diazepan-2-one [Liang 2007]; (3R)-4-[(3R)-3-amino-4-(2,4,5-trifluorophenyl)butanoyl]-3-methyl-1-(2,2,2-trifluoroethyl)-1,4-diazepan-2-one [Liang 2007]; (3R)-4-[(3R)-3-amino-4-(2,5-difluorophenyl)butanoyl]-1-cyclopropyl-3-methyl-1,4-diazepan-2-one [Liang 2007]; (3R)-4-[(3R)-3-amino-4-(2,5-difluorophenyl)butanoyl]-1-ethyl-3-methyl-1,4-diazepan-2-one [Liang 2007]; (3R)-4-[(3R)-3-amino-4-(2,5-difluorophenyl)butanoyl]-3-methyl-1,4-diazepan-2-one [Liang 2007]; (3R)-4-[(3R)-3-amino-4-(2,5-difluorophenyl)butanoyl]-3-methyl-1-(2-oxopropyl)-1,4-diazepan-2-one [Liang 2007]; (3R,7R)-4-[(3R)-3-amino-4-(2,4,5-trifluorophenyl)butanoyl]-3-methyl-7-(trifluoromethyl)-1,4-diazepan-2-one [Liang 2007]; (3R,7R)-4-[(3R)-3-amino-4-(2,4,5-trifluorophenyl)butanoyl]-7-(2-fluorobenzyl)-3-methyl-1,4-diazepan-2-one [Liang 2007]; (3R,7R)-4-[(3R)-3-amino-4-(2,4,5-trifluorophenyl)butanoyl]-7-ethyl-3-methyl-1,4-diazepan-2-one [Liang 2007]; (3R,S)-4-[(3R)-3-amino-4-(2,4,5-trifluorophenyl)butanoyl]-3-methyl-1,4-diazepan-2-one [Liang 2007]; (3S)-4-[(3R)-3-amino-4-(2,4,5-trifluorophenyl)butanoyl]-3,6,6-trimethyl-1,4-diazepan-2-one [Liang 2007]; (3S,6R)-4-[(3R)-3-amino-4-(2,4,5-trifluorophenyl)butanoyl]-3,6-dimethyl-1,4-diazepan-2-one [Liang 2007]
Inhibitors (-) in Homo sapiens: (3S,6R)-4-[(3R)-3-amino-4-(2,4,5-trifluorophenyl)butanoyl]-3-ethyl-6-methyl-1,4-diazepan-2-one [Liang 2007]; (3S,6R)-4-[(3R)-3-amino-4-(2,4,5-trifluorophenyl)butanoyl]-6-methyl-3-(2,2,2-trifluoroethyl)-1,4-diazepan-2-one [Liang 2007]; (3S,6S)-4-[(3R)-3-amino-4-(2,4,5-trifluorophenyl)butanoyl]-3,6-dimethyl-1,4-diazepan-2-one [Liang 2007]; (3S,6S)-4-[(3R)-3-amino-4-(2,4,5-trifluorophenyl)butanoyl]-3-ethyl-6-methyl-1,4-diazepan-2-one [Liang 2007]; (3S,6S)-4-[(3R)-3-amino-4-(2,4,5-trifluorophenyl)butanoyl]-6-methyl-3-(2,2,2-trifluoroethyl)-1,4-diazepan-2-one [Liang 2007]; (3S,7R)-4-[(3R)-3-amino-4-(2,4,5-trifluorophenyl)butanoyl]-3,7-dimethyl-1,4-diazepan-2-one [Liang 2007]; (3S,7R)-4-[(3R)-3-amino-4-(2,4,5-trifluorophenyl)butanoyl]-3-(2-fluorobenzyl)-7-methyl-1,4-diazepan-2-one [Liang 2007]; (3S,7R)-4-[(3R)-3-amino-4-(2,4,5-trifluorophenyl)butanoyl]-7-methyl-3-(2,2,2-trifluoroethyl)-1,4-diazepan-2-one [Liang 2007]; (3S,7R)-4-[(3R)-3-amino-4-(2,4,5-trifluorophenyl)butanoyl]-7-methyl-3-(2-methylbenzyl)-1,4-diazepan-2-one [Liang 2007]; (3S,7R)-4-[(3R)-3-amino-4-(2,4,5-trifluorophenyl)butanoyl]-7-methyl-3-(pyridin-2-ylmethyl)-1,4-diazepan-2-one [Liang 2007]; (3S,7S)-4-[(3R)-3-amino-4-(2,4,5-trifluorophenyl)butanoyl]-3,7-dimethyl-1,4-diazepan-2-one [Liang 2007]; [(3R)-4-[(3R)-3-amino-4-(2,5-difluorophenyl)butanoyl]-3-methyl-2-oxo-1,4-diazepan-1-yl]acetic acid [Liang 2007]; (3R,4S)-1-(6-phenylpyrimidin-4-yl)-4-(2,4,5-trifluorophenyl)pyrrolidin-3-amine [Backes 2007, Wright 2007]; (3R,4S)-1-acetyl-4-(2,4-dichlorophenyl)pyrrolidin-3-amine [Backes 2007]; (3R,4S)-1-benzyl-4-(2,4-dichlorophenyl)pyrrolidin-3-amine [Backes 2007]; (3R,4S)-1-[4-[3-(methylsulfonyl)phenyl]-1,3,5-triazin-2-yl]-4-(2,4,5-trifluorophenyl)pyrrolidin-3-amine (efficacious in vivo, lowering blood glucose in ZDF rats that were allowed to feed freely on a mixed meal) [Backes 2007]; (3R,4S)-1-[6-(3-thienyl)pyrimidin-4-yl]-4-(2,4,5-trifluorophenyl)pyrrolidin-3-amine [Backes 2007]; (3R,4S)-1-[6-[3-(methylsulfonyl)phenyl]pyrimidin-4-yl]-4-(2,4,5-trifluorophenyl)pyrrolidin-3-amine [Backes 2007]; (3R,4S)-1-[6-[3-(morpholin-4-ylsulfonyl)phenyl]pyrimidin-4-yl]-4-(2,4,5-trifluorophenyl)pyrrolidin-3-amine [Backes 2007]; (3R,4S)-1-[6-[3-fluoro-5-(methylsulfonyl)phenyl]pyrimidin-4-yl]-4-(2,4,5-trifluorophenyl)pyrrolidin-3-amine [Backes 2007]; (3R,4S)-3-amino-4-(2,4-dichlorophenyl)-N-(3-fluorobenzyl)pyrrolidine-1-carboxamide [Backes 2007]; (3R,4S)-3-amino-4-(2,4-dichlorophenyl)-N-(3-methoxybenzyl)-N-methylpyrrolidine-1-carboxamide [Backes 2007]
Inhibitors (-) in Homo sapiens: (3R,4S)-3-amino-4-(2,4-dichlorophenyl)-N-ethyl-N-methylpyrrolidine-1-carboxamide [Backes 2007]; (3R,4S)-3-amino-4-(2,4-dichlorophenyl)-N-ethylpyrrolidine-1-carboxamide [Backes 2007]; (3R,4S)-4-(2,4-dichlorophenyl)-1-(6-phenylpyridin-2-yl)pyrrolidin-3-amine [Backes 2007]; (3R,4S)-4-(2,4-dichlorophenyl)-1-phenylpyrrolidin-3-amine [Backes 2007]; (3R,4S)-4-(2,4-dichlorophenyl)-1-pyridin-2-ylpyrrolidin-3-amine [Backes 2007]; (3R,4S)-4-(2,4-dichlorophenyl)-1-pyrimidin-2-ylpyrrolidin-3-amine [Backes 2007]; (3R,4S)-4-(2,4-dichlorophenyl)-1-[(4-methylphenyl)sulfonyl]pyrrolidin-3-amine [Backes 2007]; (3R,4S)-4-(2,4-dichlorophenyl)-1-[2-(3-thienyl)pyrimidin-4-yl]pyrrolidin-3-amine [Backes 2007]; (3R,4S)-4-(2,4-dichlorophenyl)-1-[4-(3-thienyl)pyrimidin-2-yl]pyrrolidin-3-amine [Backes 2007]; (3R,4S)-4-(2,4-dichlorophenyl)-1-[5-(4-methoxyphenyl)pyrimidin-2-yl]pyrrolidin-3-amine [Backes 2007]; (3R,4S)-4-(2,4-dichlorophenyl)-1-[6-(3-thienyl)pyrimidin-4-yl]pyrrolidin-3-amine [Backes 2007]; (3R,4S)-4-(2-chloro-4,5-difluorophenyl)-1-[6-(3-thienyl)pyrimidin-4-yl]pyrrolidin-3-amine [Backes 2007]; (3R,4S)-4-(2-chloro-4-fluorophenyl)-1-[6-(3-thienyl)pyrimidin-4-yl]pyrrolidin-3-amine [Backes 2007]; (6-methylpyridin-2-yl)methyl (3R,4S)-3-amino-4-(2,4-dichlorophenyl)pyrrolidine-1-carboxylate [Backes 2007]; 3-[6-[(3R,4S)-3-amino-4-(2,4,5-trifluorophenyl)pyrrolidin-1-yl]pyrimidin-4-yl]-N,N-dimethylbenzamide [Backes 2007]; 3-[6-[(3R,4S)-3-amino-4-(2,4,5-trifluorophenyl)pyrrolidin-1-yl]pyrimidin-4-yl]benzoic acid [Backes 2007, Wright 2007]; 4-[6-[(3R,4S)-3-amino-4-(2,4,5-trifluorophenyl)pyrrolidin-1-yl]pyrimidin-4-yl]benzoic acid [Backes 2007]; ethyl (3R,4S)-3-amino-4-(2,4-dichlorophenyl)pyrrolidine-1-carboxylate [Backes 2007]; (3'S,5'S)-5'-(1,3-thiazolidin-3-ylcarbonyl)-1,3'-bipyrrolidine [Yoshida 2007]; (4-[4-[(3S,5S)-5-(1,3-thiazolidin-3-ylcarbonyl)pyrrolidin-3-yl]piperazin-1-yl]phenyl)ethynamine [Yoshida 2007]; 1-(2-chlorophenyl)-4-[(3S,5S)-5-(1,3-thiazolidin-3-ylcarbonyl)pyrrolidin-3-yl]piperazine [Yoshida 2007]; 1-(3,4-dichlorophenyl)-4-[(3S,5S)-5-(1,3-thiazolidin-3-ylcarbonyl)pyrrolidin-3-yl]piperazine [Yoshida 2007]; 1-(3-chlorophenyl)-4-[(3S,5S)-5-(1,3-thiazolidin-3-ylcarbonyl)pyrrolidin-3-yl]piperazine [Yoshida 2007]; 1-(4-bromophenyl)-4-[(3S,5S)-5-(1,3-thiazolidin-3-ylcarbonyl)pyrrolidin-3-yl]piperazine [Yoshida 2007]; 1-(4-chlorophenyl)-4-[(3S,5S)-5-(1,3-thiazolidin-3-ylcarbonyl)pyrrolidin-3-yl]piperazine [Yoshida 2007]; 1-(4-ethynylpyridin-2-yl)-4-[(3S,5S)-5-(1,3-thiazolidin-3-ylcarbonyl)pyrrolidin-3-yl]piperazine [Yoshida 2007]
Inhibitors (-) in Homo sapiens: 1-(4-fluorophenyl)-4-[(3S,5S)-5-(1,3-thiazolidin-3-ylcarbonyl)pyrrolidin-3-yl]piperazine [Yoshida 2007]; 1-(4-methoxyphenyl)-4-[(3S,5S)-5-(1,3-thiazolidin-3-ylcarbonyl)pyrrolidin-3-yl]piperazine [Yoshida 2007]; 1-(4-nitrophenyl)-4-[(3S,5S)-5-(1,3-thiazolidin-3-ylcarbonyl)pyrrolidin-3-yl]-1,4-diazepane [Yoshida 2007]; 1-(4-nitrophenyl)-4-[(3S,5S)-5-(1,3-thiazolidin-3-ylcarbonyl)pyrrolidin-3-yl]piperazine [Yoshida 2007]; 1-(5-chloropyridin-2-yl)-4-[(3S,5S)-5-(1,3-thiazolidin-3-ylcarbonyl)pyrrolidin-3-yl]piperazine [Yoshida 2007]; 1-(5-nitropyridin-2-yl)-4-[(3S,5S)-5-(1,3-thiazolidin-3-ylcarbonyl)pyrrolidin-3-yl]piperazine [Yoshida 2007]; 1-(diphenylmethyl)-4-[(3S,5S)-5-(1,3-thiazolidin-3-ylcarbonyl)pyrrolidin-3-yl]piperazine [Yoshida 2007]; 1-benzyl-4-[(3S,5S)-5-(1,3-thiazolidin-3-ylcarbonyl)pyrrolidin-3-yl]piperazine [Yoshida 2007]; 1-methyl-4-[(3S,5S)-5-(1,3-thiazolidin-3-ylcarbonyl)pyrrolidin-3-yl]piperazine [Yoshida 2007]; 1-phenyl-4-[(3S,5S)-5-(1,3-thiazolidin-3-ylcarbonyl)pyrrolidin-3-yl]piperazine [Yoshida 2007]; 1-pyridin-2-yl-4-[(3S,5S)-5-(1,3-thiazolidin-3-ylcarbonyl)pyrrolidin-3-yl]piperazine [Yoshida 2007]; 1-pyridin-4-yl-4-[(3S,5S)-5-(1,3-thiazolidin-3-ylcarbonyl)pyrrolidin-3-yl]piperazine [Yoshida 2007]; 1-[(3S,5S)-5-(1,3-thiazolidin-3-ylcarbonyl)pyrrolidin-3-yl]-4-[4-(trifluoromethyl)phenyl]piperazine [Yoshida 2007]; 1-[(3S,5S)-5-(1,3-thiazolidin-3-ylcarbonyl)pyrrolidin-3-yl]-4-[5-(trifluoromethyl)pyridin-2-yl]piperazine [Yoshida 2007]; 1-[(3S,5S)-5-(1,3-thiazolidin-3-ylcarbonyl)pyrrolidin-3-yl]piperidine [Yoshida 2007]; 2-[4-[(3S,5S)-5-(1,3-thiazolidin-3-ylcarbonyl)pyrrolidin-3-yl]piperazin-1-yl]nicotinonitrile [Yoshida 2007]; 4-(4-nitrophenyl)-1-[(3S,5S)-5-(1,3-thiazolidin-3-ylcarbonyl)pyrrolidin-3-yl]piperidine [Yoshida 2007]; 4-phenyl-1-[(3S,5S)-5-(1,3-thiazolidin-3-ylcarbonyl)pyrrolidin-3-yl]piperidine [Yoshida 2007]; 4-[(3S,5S)-5-(1,3-thiazolidin-3-ylcarbonyl)pyrrolidin-3-yl]morpholine [Yoshida 2007]; 4-[4-[(3S,5S)-5-(1,3-thiazolidin-3-ylcarbonyl)pyrrolidin-3-yl]piperazin-1-yl]benzene-1,2-dicarbonitrile [Yoshida 2007]; 6-[4-[(3S,5S)-5-(1,3-thiazolidin-3-ylcarbonyl)pyrrolidin-3-yl]piperazin-1-yl]nicotinonitrile [Yoshida 2007]; (2R)-4-(2-benzoylpyrazolidin-1-yl)-4-oxo-1-(2,4,5-trifluorophenyl)butan-2-amine [Ahn 2007]; (2R)-4-oxo-4-pyrazolidin-1-yl-1-(2,4,5-trifluorophenyl)butan-2-amine [Ahn 2007]; (2R)-4-oxo-4-[2-(phenylcarbonyl)-1,2-diazepan-1-yl]-1-(2,4,5-trifluorophenyl)butan-2-amine (competitive) [Ahn 2007]
Inhibitors (-) in Homo sapiens: (2R)-4-oxo-4-[2-(phenylcarbonyl)tetrahydropyridazin-1(2H)-yl]-1-(2,4,5-trifluorophenyl)butan-2-amine (the inhibitor displays a greater than 1400fold selectivity over all the enzymes tested including DPP-8 and DPP-9) [Ahn 2007]; (2R)-4-[2-[(4-methylphenyl)sulfonyl]pyrazolidin-1-yl]-4-oxo-1-(2,4,5-trifluorophenyl)butan-2-amine [Ahn 2007]; 2-[(3R)-3-amino-4-(2,4,5-trifluorophenyl)butanoyl]-N-phenylpyrazolidine-1-carboxamide [Ahn 2007]; (1S)-1-(4-[[(2,4-difluorophenyl)sulfonyl]amino]cyclohexyl)-2-[(3S)-3-fluoropyrrolidin-1-yl]-2-oxoethanaminium [Duffy 2007a]; (2S,3S)-1-[(3S)-3-fluoropyrrolidin-1-yl]-1-oxo-3-[4-([[4-(trifluoromethoxy)phenyl]sulfonyl]amino)cyclohexyl]butan-2-aminium [Duffy 2007a]; (2S,3S)-1-[(3S)-3-fluoropyrrolidin-1-yl]-3-(4-[[(4-methoxyphenyl)carbonyl](methyl)amino]cyclohexyl)-1-oxobutan-2-aminium [Duffy 2007a]; (2S,3S)-1-[(3S)-3-fluoropyrrolidin-1-yl]-3-(4-[[(4-methoxyphenyl)carbonyl]amino]cyclohexyl)-1-oxobutan-2-aminium [Duffy 2007a]; (2S,3S)-3-(4'-fluorobiphenyl-4-yl)-1-[(3S)-3-fluoropyrrolidin-1-yl]-1-oxobutan-2-aminium [Duffy 2007a]; (2S,3S)-3-(4-[[(2,4-difluorophenyl)sulfonyl]amino]cyclohexyl)-1-[(3S)-3-fluoropyrrolidin-1-yl]-1-oxobutan-2-aminium [Duffy 2007a]; (2S,3S)-3-(4-[[(2,4-difluorophenyl)sulfonyl]amino]cyclohexyl)-4-(dimethylamino)-1-[(3S)-3-fluoropyrrolidin-1-yl]-1,4-dioxobutan-2-aminium [Duffy 2007a]; (2S,3S)-3-(4-[[(4-fluorophenyl)carbonyl](methyl)amino]phenyl)-1-[(3S)-3-fluoropyrrolidin-1-yl]-1-oxobutan-2-aminium [Duffy 2007a]; (2S,3S)-3-[4-(acetylamino)phenyl]-1-[(3S)-3-fluoropyrrolidin-1-yl]-1-oxobutan-2-aminium [Duffy 2007a]; (2S,3S)-3-[4-[(cyclopropylcarbonyl)(methyl)amino]cyclohexyl]-1-[(3S)-3-fluoropyrrolidin-1-yl]-1-oxobutan-2-aminium [Duffy 2007a]; (2S,3S)-3-[4-[acetyl(methyl)amino]cyclohexyl]-1-[(3S)-3-fluoropyrrolidin-1-yl]-1-oxobutan-2-aminium [Duffy 2007a]; (2S,3S)-3-[4-[acetyl(methyl)amino]cyclohexyl]-4-(dimethylamino)-1-[(3S)-3-fluoropyrrolidin-1-yl]-1,4-dioxobutan-2-aminium [Duffy 2007a]; (2S,3S)-3-[4-[acetyl(methyl)amino]phenyl]-1-[(3S)-3-fluoropyrrolidin-1-yl]-1-oxobutan-2-aminium [Duffy 2007a]; (2S,3S)-3-[4-[acetyl(methyl)amino]phenyl]-4-(dimethylamino)-1-[(3S)-3-fluoropyrrolidin-1-yl]-1,4-dioxobutan-2-aminium [Duffy 2007a]; (2S,3S)-4-(dimethylamino)-1-[(3S)-3-fluoropyrrolidin-1-yl]-1,4-dioxo-3-[4-([[4-(trifluoromethoxy)phenyl]sulfonyl]amino)cyclohexyl]butan-2-aminium [Duffy 2007a]; (2S,3S)-4-(dimethylamino)-1-[(3S)-3-fluoropyrrolidin-1-yl]-1,4-dioxo-3-[4-[(phenylsulfonyl)amino]phenyl]butan-2-aminium [Duffy 2007a]
Inhibitors (-) in Homo sapiens: (2S,3S)-4-(dimethylamino)-1-[(3S)-3-fluoropyrrolidin-1-yl]-3-(4-[methyl[(4-methylphenyl)carbonyl]amino]phenyl)-1,4-dioxobutan-2-aminium [Duffy 2007a]; (2S,3S)-4-(dimethylamino)-1-[(3S)-3-fluoropyrrolidin-1-yl]-3-(4-[methyl[(4-methylphenyl)sulfonyl]amino]phenyl)-1,4-dioxobutan-2-aminium [Duffy 2007a]; (2S,3S)-4-(dimethylamino)-3-(4'-fluorobiphenyl-4-yl)-1-[(3S)-3-fluoropyrrolidin-1-yl]-1,4-dioxobutan-2-aminium [Duffy 2007a]; (2S,3S)-4-(dimethylamino)-3-(4-[[(3-fluorophenyl)carbonyl]amino]cyclohexyl)-1-[(3S)-3-fluoropyrrolidin-1-yl]-1,4-dioxobutan-2-aminium [Duffy 2007a]; (2S,3S)-4-(dimethylamino)-3-(4-[[(4-fluorophenyl)carbonyl](methyl)amino]phenyl)-1-[(3S)-3-fluoropyrrolidin-1-yl]-1,4-dioxobutan-2-aminium [Duffy 2007a]; (3S,4S)-5-(dimethylamino)-2-[(3S)-3-fluoropyrrolidin-1-yl]-5-oxo-4-(4-[1,2,4]triazolo[1,5-a]pyridin-6-ylphenyl)pent-1-en-3-aminium [Duffy 2007a]; (11bS)-9,10-dimethoxy-3-(3-methylphenyl)-1,3,4,6,7,11b-hexahydro-2H-pyrido[2,1-a]isoquinolin-2-amine [Luebbers 2007]; (11bS)-9,10-dimethoxy-3-phenyl-1,3,4,6,7,11b-hexahydro-2H-pyrido[2,1-a]isoquinolin-2-amine [Luebbers 2007]; (2R,3S,11bS)-3-(3,4-dimethylphenyl)-9,10-dimethoxy-1,3,4,6,7,11b-hexahydro-2H-pyrido[2,1-a]isoquinolin-2-amine [Luebbers 2007]; (2R,3S,11bS)-3-(3-chlorophenyl)-9,10-dimethoxy-1,3,4,6,7,11b-hexahydro-2H-pyrido[2,1-a]isoquinolin-2-amine [Luebbers 2007]; (2R,3S,11bS)-9,10-dimethoxy-3-(3-methoxyphenyl)-1,3,4,6,7,11b-hexahydro-2H-pyrido[2,1-a]isoquinolin-2-amine [Luebbers 2007]; (2R,3S,11bS)-9,10-dimethoxy-3-(3-methylphenyl)-1,3,4,6,7,11b-hexahydro-2H-pyrido[2,1-a]isoquinolin-2-amine [Luebbers 2007]; (2R,3S,11bS)-9,10-dimethoxy-3-(4-methylphenyl)-1,3,4,6,7,11b-hexahydro-2H-pyrido[2,1-a]isoquinolin-2-amine [Luebbers 2007]; (2R,3S,11bS)-9,10-dimethoxy-3-phenyl-1,3,4,6,7,11b-hexahydro-2H-pyrido[2,1-a]isoquinolin-2-amine [Luebbers 2007]; (2R,3S,11bS)-9,10-dimethoxy-3-pyridin-2-yl-1,3,4,6,7,11b-hexahydro-2H-pyrido[2,1-a]isoquinolin-2-amine [Luebbers 2007]; (2S,3S,11bS)-3-(3,4-dimethylphenyl)-9,10-dimethoxy-1,3,4,6,7,11b-hexahydro-2H-pyrido[2,1-a]isoquinolin-2-amine [Luebbers 2007]; (2S,3S,11bS)-3-(3-chlorophenyl)-9,10-dimethoxy-1,3,4,6,7,11b-hexahydro-2H-pyrido[2,1-a]isoquinolin-2-amine [Luebbers 2007, Boehringer 2010]; (2S,3S,11bS)-9,10-dimethoxy-3-(3-methoxyphenyl)-1,3,4,6,7,11b-hexahydro-2H-pyrido[2,1-a]isoquinolin-2-amine [Luebbers 2007]; (2S,3S,11bS)-9,10-dimethoxy-3-(3-methylphenyl)-1,3,4,6,7,11b-hexahydro-2H-pyrido[2,1-a]isoquinolin-2-amine [Luebbers 2007, Boehringer 2010]
Inhibitors (-) in Homo sapiens: (2S,3S,11bS)-9,10-dimethoxy-3-(4-methylphenyl)-1,3,4,6,7,11b-hexahydro-2H-pyrido[2,1-a]isoquinolin-2-amine [Luebbers 2007]; (2S,3S,11bS)-9,10-dimethoxy-3-phenyl-1,3,4,6,7,11b-hexahydro-2H-pyrido[2,1-a]isoquinolin-2-amine [Luebbers 2007, Boehringer 2010]; (2S,3S,11bS)-9,10-dimethoxy-3-pyridin-2-yl-1,3,4,6,7,11b-hexahydro-2H-pyrido[2,1-a]isoquinolin-2-amine [Luebbers 2007]; (3R,4R)-3-butyl-1-(3,4,5-trimethoxyphenyl)piperidin-4-amine [Luebbers 2007]; (3R,4R)-3-butyl-1-(3,4-dimethoxyphenyl)piperidin-4-amine [Luebbers 2007]; (3R,4R)-3-butyl-1-(4-methylphenyl)piperidin-4-amine [Luebbers 2007]; (3R,4R)-3-butyl-1-(4-phenoxyphenyl)piperidin-4-amine [Luebbers 2007]; (3R,4R)-3-butyl-1-(6-methoxybiphenyl-3-yl)piperidin-4-amine [Luebbers 2007]; (3R,4R)-3-butyl-1-naphthalen-2-ylpiperidin-4-amine [Luebbers 2007]; (3R,4R)-3-butyl-1-phenylpiperidin-4-amine [Luebbers 2007]; (3S,4R)-3-butyl-1-(3,4,5-trimethoxyphenyl)piperidin-4-amine [Luebbers 2007]; (3S,4R)-3-butyl-1-(3,4-dichlorophenyl)piperidin-4-amine [Luebbers 2007]; (3S,4R)-3-butyl-1-(3,4-dimethoxyphenyl)piperidin-4-amine [Luebbers 2007]; (3S,4R)-3-butyl-1-(4-methylphenyl)piperidin-4-amine [Luebbers 2007]; (3S,4R)-3-butyl-1-(4-phenoxyphenyl)piperidin-4-amine [Luebbers 2007]; (3S,4R)-3-butyl-1-(6-methoxybiphenyl-3-yl)piperidin-4-amine [Luebbers 2007]; (3S,4R)-3-butyl-1-(diphenylmethyl)piperidin-4-amine [Luebbers 2007]; (3S,4R)-3-butyl-1-cyclohexylpiperidin-4-amine [Luebbers 2007]; (3S,4R)-3-butyl-1-naphthalen-2-ylpiperidin-4-amine [Luebbers 2007]; (3S,4R)-3-butyl-1-[3-methoxy-5-(trifluoromethyl)phenyl]piperidin-4-amine [Luebbers 2007]; (3S,4R)-3-butyl-1-[4-chloro-3-(trifluoromethyl)phenyl]piperidin-4-amine [Luebbers 2007]; 1-(3,4-dimethoxyphenyl)-3-(3,4-dimethylphenyl)piperidin-4-amine [Luebbers 2007]; 1-(3,4-dimethoxyphenyl)-3-(3-methoxyphenyl)piperidin-4-amine [Luebbers 2007]; 1-(3,4-dimethoxyphenyl)-3-(3-methylphenyl)piperidin-4-amine [Luebbers 2007]; 1-(3,4-dimethoxyphenyl)-3-(4-methylphenyl)piperidin-4-amine [Luebbers 2007]; 1-(3,4-dimethoxyphenyl)-3-pyridin-2-ylpiperidin-4-amine [Luebbers 2007]; 3-butyl-1-(5,6,7,8-tetrahydronaphthalen-1-yl)piperidin-4-amine [Luebbers 2007]; 3-butyl-1-(diphenylmethyl)piperidin-4-amine [Luebbers 2007]; 3-butyl-1-naphthalen-1-ylpiperidin-4-amine [Luebbers 2007]; 3-butyl-1-[3-methoxy-5-(trifluoromethyl)phenyl]piperidin-4-amine [Luebbers 2007]; 3-butyl-1-[4-chloro-3-(trifluoromethyl)phenyl]piperidin-4-amine [Luebbers 2007]; in order to obtain information regarding the design of selective DPP4 inhibitors, a 3D-QSAR study is conducted using DPP4, which were evaluated in vitro for their inhibition of DPP4. A highly predictive CoMFA model based on the fast-docking for DPP4 inhibitors is obtained [Kang 2007]
Inhibitors (-) in Homo sapiens: 1-[(2R)-2-[(5-methyl-1,3,4-oxadiazol-2-yl)carbonyl]cyclopentyl]-2-(tricyclo[3.3.1.13,7]dec-1-ylamino)ethanone [Koo 2007]; 1-[(2R)-4,4-difluoro-2-[(5-methyl-1,3,4-oxadiazol-2-yl)carbonyl]cyclopentyl]-2-(tricyclo[3.3.1.13,7]dec-1-ylamino)ethanone [Koo 2007]; 1-[(2R,4R)-4-fluoro-2-[(5-methyl-1,3,4-oxadiazol-2-yl)carbonyl]cyclopentyl]-2-(tricyclo[3.3.1.13,7]dec-1-ylamino)ethanone [Koo 2007]; 1-[(4R)-4-[(5-methyl-1,3,4-oxadiazol-2-yl)carbonyl]tetrahydrothiophen-3-yl]-2-(tricyclo[3.3.1.13,7]dec-1-ylamino)ethanone [Koo 2007]; 2-(N-tert-butylglycyl-L-prolyl)-5-(1-methylcyclohexyl)-1,3,4-oxadiazole [Koo 2007]; 2-(N-tert-butylglycyl-L-prolyl)-5-(2,4,6-trimethylphenyl)-1,3,4-oxadiazole [Koo 2007]; 2-methyl-2-[(2-[(2S)-2-[(5-methyl-1,2,4-oxadiazol-3-yl)carbonyl]pyrrolidin-1-yl]-2-oxoethyl)amino]propanoic acid [Koo 2007]; 2-tert-butyl-5-(N-tert-butylglycyl-L-prolyl)-1,3,4-oxadiazole [Koo 2007]; 2-tert-butyl-5-[N-(2-hydroxy-1,1-dimethylethyl)glycyl-(4S)-4-fluoro-L-prolyl]-1,3,4-oxadiazole (the inhibitor shows good potency against DPPIV, and good selectivity against DPPII, DPPVIII, and elastase) [Koo 2007]; 2-tert-butyl-5-[N-(2-hydroxy-1,1-dimethylethyl)glycyl-L-prolyl]-1,3,4-oxadiazole [Koo 2007]; 2-tert-butyl-5-[N-[2-(4-fluorophenyl)-1,1-dimethylethyl]glycyl-(4S)-4-fluoro-L-prolyl]-1,3,4-oxadiazole [Koo 2007]; 2-[(3-hydroxytricyclo[3.3.1.13,7]dec-1-yl)amino]-1-[(2R)-2-[(5-methyl-1,3,4-oxadiazol-2-yl)carbonyl]cyclopentyl]ethanone [Koo 2007]; 2-[N-tert-butylglycyl-(4S)-4-fluoro-L-prolyl]-5-(1,1-dimethylpropyl)-1,3,4-oxadiazole [Koo 2007]; 2-[N-tert-butylglycyl-(4S)-4-fluoro-L-prolyl]-5-cyclohexyl-1,3,4-oxadiazole [Koo 2007]; 3-(N-tert-butylglycyl-L-prolyl)-5-(2-methylcyclohexyl)-1,2,4-oxadiazole [Koo 2007]; 5-tert-butyl-3-[N-(2-hydroxy-1,1-dimethylethyl)glycyl-(4S)-4-fluoro-L-prolyl]-1,2,4-oxadiazole [Koo 2007]; 5-tert-butyl-3-[N-(2-hydroxy-1,1-dimethylethyl)glycyl-L-prolyl]-1,2,4-oxadiazole [Koo 2007]; 5-tert-butyl-3-[N-tert-butylglycyl-(4S)-4-fluoro-L-prolyl]-1,2,4-oxadiazole [Koo 2007]; [(2S)-1-([[2-(4-fluorophenyl)-1,1-dimethylethyl]amino]acetyl)pyrrolidin-2-yl](1,2,4-oxadiazol-3-yl)methanone [Koo 2007]; [(2S)-1-[(tert-butylamino)acetyl]pyrrolidin-2-yl][5-(4-fluorophenyl)-1,2,4-oxadiazol-3-yl]methanone [Koo 2007]; [(2S)-1-[[(2-hydroxy-1,1-dimethylethyl)amino]acetyl]pyrrolidin-2-yl](5-methyl-1,2,4-oxadiazol-3-yl)methanone [Koo 2007]; [(2S)-1-[[(2-hydroxy-1,1-dimethylethyl)amino]acetyl]pyrrolidin-2-yl](5-methyl-1,3,4-oxadiazol-2-yl)methanone [Koo 2007]
Inhibitors (-) in Homo sapiens: (3R,4R)-1-(2-methyl-3-oxo-2,3-dihydro[1,2,4]triazolo[4,3-b]pyridazin-6-yl)-4-(2,4,5-trifluorophenyl)piperidin-3-aminium [Cox 2007]; (3R,4R)-1-(2-methyl-4-oxo-3,4-dihydropyrido[3,2-d]pyrimidin-6-yl)-4-(2,4,5-trifluorophenyl)piperidin-3-aminium [Cox 2007]; (3R,4R)-1-(2-methyl-4-oxo-4H-pyrimido[1,2-b]pyridazin-7-yl)-4-(2,4,5-trifluorophenyl)piperidin-3-aminium (pharmacokinetic properties) [Cox 2007]; (3R,4R)-1-(2-oxo-2H-pyrimido[1,2-b]pyridazin-7-yl)-4-(2,4,5-trifluorophenyl)piperidin-3-aminium (pharmacokinetic properties) [Cox 2007]; (3R,4R)-1-(3-ethyl[1,2,4]triazolo[4,3-b]pyridazin-6-yl)-4-(2,4,5-trifluorophenyl)piperidin-3-aminium [Cox 2007]; (3R,4R)-1-(3-methyl[1,2,4]triazolo[4,3-b]pyridazin-6-yl)-4-(2,4,5-trifluorophenyl)piperidin-3-aminium (pharmacokinetic properties) [Cox 2007]; (3R,4R)-1-(4-cyanopyridin-2-yl)-4-(2,4,5-trifluorophenyl)piperidin-3-aminium [Cox 2007]; (3R,4R)-1-(4-cyclopropylpyrido[3,2-d]pyrimidin-6-yl)-4-(2,4,5-trifluorophenyl)piperidin-3-aminium [Cox 2007]; (3R,4R)-1-isoquinolin-1-yl-4-(2,4,5-trifluorophenyl)piperidin-3-aminium [Cox 2007]; (3R,4R)-1-phenyl-4-(2,4,5-trifluorophenyl)piperidin-3-aminium [Cox 2007]; (3R,4R)-1-pteridin-7-yl-4-(2,4,5-trifluorophenyl)piperidin-3-aminium [Cox 2007]; (3R,4R)-1-pyrazino[2,3-b]pyrazin-2-yl-4-(2,4,5-trifluorophenyl)piperidin-3-aminium [Cox 2007]; (3R,4R)-1-pyridin-2-yl-4-(2,4,5-trifluorophenyl)piperidin-3-aminium [Cox 2007]; (3R,4R)-1-pyridin-3-yl-4-(2,4,5-trifluorophenyl)piperidin-3-aminium [Cox 2007]; (3R,4R)-1-pyridin-4-yl-4-(2,4,5-trifluorophenyl)piperidin-3-aminium [Cox 2007]; (3R,4R)-1-pyrido[2,3-b]pyrazin-3-yl-4-(2,4,5-trifluorophenyl)piperidin-3-aminium [Cox 2007]; (3R,4R)-1-pyrido[2,3-b]pyrazin-6-yl-4-(2,4,5-trifluorophenyl)piperidin-3-aminium [Cox 2007]; (3R,4R)-1-quinolin-2-yl-4-(2,4,5-trifluorophenyl)piperidin-3-aminium [Cox 2007]; (3R,4R)-1-quinoxalin-2-yl-4-(2,4,5-trifluorophenyl)piperidin-3-aminium [Cox 2007]; (3R,4R)-1-[1,2,4]triazolo[4,3-a]pyrimidin-7-yl-4-(2,4,5-trifluorophenyl)piperidin-3-aminium (pharmacokinetic properties) [Cox 2007]; (3R,4R)-1-[1,2,4]triazolo[4,3-b]pyridazin-6-yl-4-(2,4,5-trifluorophenyl)piperidin-3-aminium [Cox 2007]; (3R,4R)-1-[2-(trifluoromethyl)imidazo[1,2-b]pyridazin-6-yl]-4-(2,4,5-trifluorophenyl)piperidin-3-aminium [Cox 2007]; (3R,4R)-1-[2-(trifluoromethyl)[1,2,4]triazolo[1,5-b]pyridazin-6-yl]-4-(2,4,5-trifluorophenyl)piperidin-3-aminium [Cox 2007]; (3R,4R)-1-[3-(4-fluorophenyl)[1,2,4]triazolo[4,3-b]pyridazin-6-yl]-4-(2,4,5-trifluorophenyl)piperidin-3-aminium [Cox 2007]
Inhibitors (-) in Homo sapiens: (3R,4R)-1-[3-(trifluoromethyl)pyridin-2-yl]-4-(2,4,5-trifluorophenyl)piperidin-3-aminium [Cox 2007]; (3R,4R)-1-[3-(trifluoromethyl)[1,2,4]triazolo[4,3-b]pyridazin-6-yl]-4-(2,4,5-trifluorophenyl)piperidin-3-aminium [Cox 2007]; (3R,4R)-1-[4-(trifluoromethyl)pyridin-2-yl]-4-(2,4,5-trifluorophenyl)piperidin-3-aminium [Cox 2007]; (3R,4R)-1-[5-(trifluoromethyl)pyridin-2-yl]-4-(2,4,5-trifluorophenyl)piperidin-3-aminium [Cox 2007]; (3R,4R)-1-[6-(trifluoromethyl)pyridin-2-yl]-4-(2,4,5-trifluorophenyl)piperidin-3-aminium [Cox 2007]; (3S,4S)-1-pyrazin-2-yl-4-(2,4,5-trifluorophenyl)piperidin-3-aminium [Cox 2007]; (3S,4S)-1-pyridazin-3-yl-4-(2,4,5-trifluorophenyl)piperidin-3-aminium [Cox 2007]; (3S,4S)-1-pyrimidin-2-yl-4-(2,4,5-trifluorophenyl)piperidin-3-aminium [Cox 2007]; (3S,4S)-1-pyrimidin-4-yl-4-(2,4,5-trifluorophenyl)piperidin-3-aminium [Cox 2007]; substituted 3-aminopiperidines are evaluated as DPP-4 inhibitors. The inhibitors show good DPP-4 potency with superb selectivity over other peptidases (QPP, DPP8, and DPP9) [Cox 2007]; (3-[6-[(3R,4S)-3-amino-4-(2,4,5-trifluorophenyl)pyrrolidin-1-yl]pyrimidin-4-yl]phenyl)methanol [Wright 2007]; (3R,4S)-1-(6-pyridin-3-ylpyrimidin-4-yl)-4-(2,4,5-trifluorophenyl)pyrrolidin-3-amine [Wright 2007]; (3R,4S)-1-[6-(2-chlorophenyl)pyrimidin-4-yl]-4-(2,4,5-trifluorophenyl)pyrrolidin-3-amine [Wright 2007]; (3R,4S)-1-[6-(2-fluorophenyl)pyrimidin-4-yl]-4-(2,4,5-trifluorophenyl)pyrrolidin-3-amine [Wright 2007]; (3R,4S)-1-[6-(2-methoxyphenyl)pyrimidin-4-yl]-4-(2,4,5-trifluorophenyl)pyrrolidin-3-amine [Wright 2007]; (3R,4S)-1-[6-(3-chlorophenyl)pyrimidin-4-yl]-4-(2,4,5-trifluorophenyl)pyrrolidin-3-amine [Wright 2007]; (3R,4S)-1-[6-(3-chlorophenyl)pyrimidin-4-yl]-4-phenylpyrrolidin-3-amine [Wright 2007]; (3R,4S)-1-[6-(3-fluorophenyl)pyrimidin-4-yl]-4-(2,4,5-trifluorophenyl)pyrrolidin-3-amine [Wright 2007]; (3R,4S)-1-[6-(3-methoxyphenyl)pyrimidin-4-yl]-4-(2,4,5-trifluorophenyl)pyrrolidin-3-amine [Wright 2007]; (3R,4S)-1-[6-(3-nitrophenyl)pyrimidin-4-yl]-4-(2,4,5-trifluorophenyl)pyrrolidin-3-amine [Wright 2007]; (3R,4S)-1-[6-(4-chlorophenyl)pyrimidin-4-yl]-4-(2,4,5-trifluorophenyl)pyrrolidin-3-amine [Wright 2007]; (3R,4S)-1-[6-(4-fluorophenyl)pyrimidin-4-yl]-4-(2,4,5-trifluorophenyl)pyrrolidin-3-amine [Wright 2007]; (3R,4S)-1-[6-(4-methoxyphenyl)pyrimidin-4-yl]-4-(2,4,5-trifluorophenyl)pyrrolidin-3-amine [Wright 2007]; (3R,4S)-1-[6-(4-methoxyphenyl)pyrimidin-4-yl]-4-phenylpyrrolidin-3-amine [Wright 2007]; (3R,4S)-1-[6-(6-methoxypyridin-3-yl)pyrimidin-4-yl]-4-(2,4,5-trifluorophenyl)pyrrolidin-3-amine [Wright 2007]

References:
[Magnin 2006] Magnin, D.R.; Taunk, P.C.; Robertson, J.G.; Wang, A.; Marcinkeviciene, J.; Kirby, M.S.; Hamann, L.G. Seco-prolinenitrile inhibitors of dipeptidyl peptidase IV define minimal pharmacophore requirements at P1 (2006), Bioorg. Med. Chem. Lett., 16, 1731-1734.
[Tsai 2006] Tsai, T.Y.; Coumar, M.S.; Hsu, T.; Hsieh, H.P.; Chien, C.H.; Chen, C.T.; Chang, C.N.; Lo, Y.K.; Wu, S.H.; Huang, C.Y.; Huang, Y.W.; Wang, M.H.; Wu, H.Y.; Lee, H.J.; Chen, X.; Chao, Y.S.; Jiaang, W.T. Substituted pyrrolidine-2,4-dicarboxylic acid amides as potent dipeptidyl peptidase IV inhibitors (2006), Bioorg. Med. Chem. Lett., 16, 3268-3272.
[Kurukulasuriya 2006] Kurukulasuriya, R.; Rohde, J.J.; Szczepankiewicz, B.G.; Basha, F.; Lai, C.; Jae, H.S.; Winn, M.; Stewart, K.D.; Longenecker, K.L.; Lubben, T.W.; Ballaron, S.J.; Sham, H.L.; von Geldern, T.W. Xanthine mimetics as potent dipeptidyl peptidase IV inhibitors (2006), Bioorg. Med. Chem. Lett., 16, 6226-6230.
[Tran 2007] Tran, T.; Quan, C.; Edosada, C.Y.; Mayeda, M.; Wiesmann, C.; Sutherlin, D.; Wolf, B.B. Synthesis and structure-activity relationship of N-acyl-Gly-, N-acyl-Sar- and N-blocked-boroPro inhibitors of FAP, DPP4, and POP (2007), Bioorg. Med. Chem. Lett., 17, 1438-1442.
[Sheehan 2007] Sheehan, S.M.; Mest, H.J.; Watson, B.M.; Klimkowski, V.J.; Timm, D.E.; Cauvin, A.; Parsons, S.H.; Shi, Q.; Canada, E.J.; Wiley, M.R.; Ruehter, G.; Evers, B.; Petersen, S.; Blaszczak, L.C.; Pulley, S.R.; Margolis, B.J.; Wishart, G.N.; Renson, B.; Hankotius, D.; Mohr, M.; Zechel, J.C.; Michael Kalbfleisch, J. Discovery of non-covalent dipeptidyl peptidase IV inhibitors which induce a conformational change in the active site (2007), Bioorg. Med. Chem. Lett., 17, 1765-1768.
[Liang 2007] Liang, G.B.; Qian, X.; Feng, D.; Biftu, T.; Eiermann, G.; He, H.; Leiting, B.; Lyons, K.; Petrov, A.; Sinha-Roy, R.; Zhang, B.; Wu, J.; Zhang, X.; Thornberry, N.A.; Weber, A.E. Optimization of 1,4-diazepan-2-one containing dipeptidyl peptidase IV inhibitors for the treatment of type 2 diabetes (2007), Bioorg. Med. Chem. Lett., 17, 1903-1907.
[Backes 2007] Backes, B.J.; Longenecker, K.; Hamilton, G.L.; Stewart, K.; Lai, C.; Kopecka, H.; von Geldern, T.W.; Madar, D.J.; Pei, Z.; Lubben, T.H.; Zinker, B.A.; Tian, Z.; Ballaron, S.J.; Stashko, M.A.; Mika, A.K.; Beno, D.W.; Kempf-Grote, A.J.; Black-Schaefer, C.; Sham, H.L.; Trevillyan, J.M. Pyrrolidine-constrained phenethylamines: The design of potent, selective, and pharmacologically efficacious dipeptidyl peptidase IV (DPP4) inhibitors from a lead-like screening hit (2007), Bioorg. Med. Chem. Lett., 17, 2005-2012.
[Yoshida 2007] Yoshida, T.; Sakashita, H.; Akahoshi, F.; Hayashi, Y. [(S)-gamma-(4-Aryl-1-piperazinyl)-l-prolyl]thiazolidines as a novel series of highly potent and long-lasting DPP-IV inhibitors (2007), Bioorg. Med. Chem. Lett., 17, 2618-2621.
[Ahn 2007] Ahn, J.H.; Shin, M.S.; Jun, M.A.; Jung, S.H.; Kang, S.K.; Kim, K.R.; Rhee, S.D.; Kang, N.S.; Kim, S.Y.; Sohn, S.K.; Kim, S.G.; Jin, M.S.; Lee, J.O.; Cheon, H.G.; Kim, S.S. Synthesis, biological evaluation and structural determination of beta-aminoacyl-containing cyclic hydrazine derivatives as dipeptidyl peptidase IV (DPP-IV) inhibitors (2007), Bioorg. Med. Chem. Lett., 17, 2622-2628.
[Duffy 2007a] Duffy, J.L.; Kirk, B.A.; Wang, L.; Eiermann, G.J.; He, H.; Leiting, B.; Lyons, K.A.; Patel, R.A.; Patel, S.B.; Petrov, A.; Scapin, G.; Wu, J.K.; Thornberry, N.A.; Weber, A.E. 4-Aminophenylalanine and 4-aminocyclohexylalanine derivatives as potent, selective, and orally bioavailable inhibitors of dipeptidyl peptidase IV (2007), Bioorg. Med. Chem. Lett., 17, 2879-2885.
[Luebbers 2007] Luebbers, T.; Boehringer, M.; Gobbi, L.; Hennig, M.; Hunziker, D.; Kuhn, B.; Loeffler, B.; Mattei, P.; Narquizian, R.; Peters, J.U.; Ruff, Y.; Wessel, H.P.; Wyss, P. 1,3-disubstituted 4-aminopiperidines as useful tools in the optimization of the 2-aminobenzo[a]quinolizine dipeptidyl peptidase IV inhibitors (2007), Bioorg. Med. Chem. Lett., 17, 2966-2970.
[Kang 2007] Kang, N.S.; Ahn, J.H.; Kim, S.S.; Chae, C.H.; Yoo, S.E. Docking-based 3D-QSAR study for selectivity of DPP4, DPP8, and DPP9 inhibitors (2007), Bioorg. Med. Chem. Lett., 17, 3716-3721.
[Koo 2007] Koo, K.D.; Kim, M.J.; Kim, S.; Kim, K.H.; Hong, S.Y.; Hur, G.C.; Yim, H.J.; Kim, G.T.; Han, H.O.; Kwon, O.H.; Kwon, T.S.; Koh, J.S.; Lee, C.S. Synthesis, SAR, and X-ray structure of novel potent DPPIV inhibitors: oxadiazolyl ketones (2007), Bioorg. Med. Chem. Lett., 17, 4167-4172.
[Cox 2007] Cox, J.M.; Harper, B.; Mastracchio, A.; Leiting, B.; Sinha Roy, R.; Patel, R.A.; Wu, J.K.; Lyons, K.A.; He, H.; Xu, S.; Zhu, B.; Thornberry, N.A.; Weber, A.E.; Edmondson, S.D. Discovery of 3-aminopiperidines as potent, selective, and orally bioavailable dipeptidyl peptidase IV inhibitors (2007), Bioorg. Med. Chem. Lett., 17, 4579-4583.
[Wright 2007] Wright, S.W.; Ammirati, M.J.; Andrews, K.M.; Brodeur, A.M.; Danley, D.E.; Doran, S.D.; Lillquist, J.S.; Liu, S.; McClure, L.D.; McPherson, R.K.; Olson, T.V.; Orena, S.J.; Parker, J.C.; Rocke, B.N.; Soeller, W.C.; Soglia, C.B.; Treadway, J.L.; Vanvolkenburg, M.A.; Zhao, Z.; Cox, E.D. (3R,4S)-4-(2,4,5-Trifluorophenyl)-pyrrolidin-3-ylamine inhibitors of dipeptidyl peptidase IV: synthesis, in vitro, in vivo, and X-ray crystallographic characterization (2007), Bioorg. Med. Chem. Lett., 17, 5638-5642.
[Pei 2008] Pei, Z. From the bench to the bedside: dipeptidyl peptidase IV inhibitors, a new class of oral antihyperglycemic agents (2008), Curr. Opin. Drug Discov. Devel., 11, 512-532.
[Boehringer 2010] Boehringer, M.; Fischer, H.; Hennig, M.; Hunziker, D.; Huwyler, J.; Kuhn, B.; Loeffler, B.M.; Luebbers, T.; Mattei, P.; Narquizian, R.; Sebokova, E.; Sprecher, U.; Wessel, H.P. Aryl- and heteroaryl-substituted aminobenzo[a]quinolizines as dipeptidyl peptidase IV inhibitors (2010), Bioorg. Med. Chem. Lett., 20, 1106-1108.